Reaction: L-glutamate 5-semialdehyde (MNXM1093051) + L-glutamate (MNXM741173) = 2-oxoglutarate (MNXM1368744) + L-ornithine (MNXM741175)
Mass and charge balanced.
Compounds:
- L-glutamate 5-semialdehyde (MNXM1093051; chebi:58066), C5H9NO3, charge 0, SMILES [NH3+][C@@H](CCC=O)C(=O)[O-]
- L-glutamate (MNXM741173; chebi:29985), C5H8NO4, charge -1, SMILES [NH3+][C@@H](CCC(=O)[O-])C(=O)[O-]
- 2-oxoglutarate (MNXM1368744; chebi:16810), C5H4O5, charge -2, SMILES O=C([O-])CCC(=O)C(=O)[O-]
- L-ornithine (MNXM741175; chebi:46911), C5H13N2O2, charge 1, SMILES [NH3+]CCC[C@H]([NH3+])C(=O)[O-]

The same reaction in each source database:
- BiGG: L-Glutamate + L-Glutamate 5-semialdehyde = 2-Oxoglutarate + Ornithine
- BiGG: L-Glutamate + L-Glutamate 5-semialdehyde = 2-Oxoglutarate + L Ornithine C5H13N2O2
- BiGG: L-Glutamate 5-semialdehyde + L-Glutamate = 2-Oxoglutarate + Ornithine
- KEGG: L-Ornithine + 2-Oxoglutarate <=> L-Glutamate 5-semialdehyde + L-Glutamate
- MetaCyc: L-ornithine + 2-oxoglutarate <=> L-glutamate + L-glutamate 5-semialdehyde
- Rhea: L-ornithine + 2-oxoglutarate = L-glutamate 5-semialdehyde + L-glutamate
- SABIO-RK: L-Ornithine + 2-Oxoglutarate = L-Glutamate + L-Glutamate 5-semialdehyde
- ModelSEED: 2-Oxoglutarate + Ornithine = L-Glutamate + L-Glutamate5-semialdehyde
- VMH: 2-Oxoglutarate + Ornithine => L-glutamate + L-Glutamate 5-semialdehyde

Names: Ornithine transaminase; L-Ornithine:2-oxo-acid aminotransferase; L-ornithine:2-oxo-acid aminotransferase; Ornithine--oxo-glutarate aminotransferase; ORNTA; R00667; ornithinetransaminase; ORNITHINE-GLU-AMINOTRANSFORASE-RXN.m; rxn590_p; acetylornithine transaminase; ornithine aminotransferase
EC numbers: 2.6.1.11 (acetylornithine transaminase); 2.6.1.13 (ornithine aminotransferase)
Source identifiers: BiGG GLP5H, BiGG ORNTA, BiGG ORNTA_1, BiGG ORNTArm, KEGG R00667, MetaCyc ORNITHINE-GLU-AMINOTRANSFERASE-RXN, Rhea 25160, SABIO-RK 1047, ModelSEED rxn00467, ModelSEED rxn20496, ModelSEED rxn33315, VMH ORNTA, VMH ORNTArm
MetaNetX MNXR102220
